Pathway: LPS lipid A biosynthesis
Organism: Parasynechococcus marenigrum (strain WH8102)

Class: Bacterial outer membrane biogenesis

Member: Bifunctional protein GlmU, gene glmU (SYNW1003), UniProt Q7U7I0, EC 2.7.7.23, 2.3.1.157
  alpha-D-glucosamine 1-phosphate + acetyl-CoA = N-acetyl-alpha-D-glucosamine 1-phosphate + CoA + H(+) [RHEA:13725]
  N-acetyl-alpha-D-glucosamine 1-phosphate + UTP + H(+) = UDP-N-acetyl-alpha-D-glucosamine + diphosphate [RHEA:13509]
  Cofactors: Mg(2+)
  Location: Cytoplasm
  Function: Catalyzes the last two sequential reactions in the de novo biosynthetic pathway for UDP-N-acetylglucosamine (UDP-GlcNAc). The C-terminal domain catalyzes the transfer of acetyl group from acetyl coenzyme A to glucosamine-1-phosphate (GlcN-1-P) to produce N-acetylglucosamine-1-phosphate (GlcNAc-1-P), which is converted into UDP-GlcNAc by the transfer of uridine 5-monophosphate (from uridine 5-triphosphate), a reaction catalyzed by the N-terminal domain.
  Evidence for the pathway: by sequence model
Member: UDP-3-O-acylglucosamine N-acyltransferase, gene lpxD (SYNW0783), UniProt Q7U841, EC 2.3.1.191
  a UDP-3-O-[(3R)-3-hydroxyacyl]-alpha-D-glucosamine + a (3R)-hydroxyacyl-[ACP] = a UDP-2-N,3-O-bis[(3R)-3-hydroxyacyl]-alpha-D-glucosamine + holo-[ACP] + H(+) [RHEA:53836]
  Evidence for the pathway: by sequence model
